Sphingomyelins
organism not stated, Comparative Toxicogenomics Database, MeSH D013109

Interactions in context:
- APP protein modified form promotes the reaction [[Lipopolysaccharides co-treated with IFNG protein] results in decreased abundance of Sphingomyelins] (PMID 15223066)
- Sphingomyelins affects the folding of and affects the localization of APP protein (PMID 16689927)
- Vitamin E inhibits the reaction [APP protein modified form promotes the reaction [[Lipopolysaccharides co-treated with IFNG protein] results in decreased abundance of Sphingomyelins]] (PMID 15223066)
